# averantin hydroxylase
KEGG ortholog K17645
Symbol: AVNA, CYP60A1
EC: 1.14.14.116

[Reactions catalysed]
- (1'S)-Averantin + [Reduced NADPH---hemoprotein reductase] + Oxygen <=> (1'S,5'S)-5'-Hydroxyaverantin + [Oxidized NADPH---hemoprotein reductase] + H2O (R10317)
- (1'S)-Averantin + [Reduced NADPH---hemoprotein reductase] + Oxygen <=> (1'S,5'R)-5'-Hydroxyaverantin + [Oxidized NADPH---hemoprotein reductase] + H2O (R10318)

[Pathways]
- Aflatoxin biosynthesis (map00254)
- Metabolic pathways (map01100)
- Biosynthesis of secondary metabolites (map01110)

[Modules]
- Aflatoxin biosynthesis, malonyl-CoA => aflatoxin B1 (M00937)

[Functional classification]
- KEGG Orthology (KO) > Brite Hierarchies > Protein families: metabolism > Cytochrome P450
- Enzymes > 1. Oxidoreductases > 1.14  Acting on paired donors, with incorporation or reduction of molecular oxygen > 1.14.14  With reduced flavin or flavoprotein as one donor, and incorporation of one atom of oxygen into the other donor > 1.14.14.116  averantin hydroxylase
- Cytochrome P450 > Cytochrome P450, fungi type > CYP60 family

[Cross-references]
- COG: COG2124
- GO: 0140395

[References]
- Yu J et al. Comparative mapping of aflatoxin pathway gene clusters in Aspergillus parasiticus and Aspergillus flavus. Appl Environ Microbiol 61:2365-71 (1995) PMID:7793957
- Yabe K et al. Stereochemistry during aflatoxin biosynthesis: conversion of norsolorinic acid to averufin. Appl Environ Microbiol 59:2486-92 (1993) PMID:8368836
